The Kunitz-type Serine Protease Inhibitor (HAI) Family (TC 8.B.13)

Transporter Classification Database family. Class 8: Accessory Factors Involved in Transport; subclass 8.B: Ribosomally synthesized protein/peptide toxins/agonists that target channels and carriers. Superfamily: Protease Inhibitor-like (PI-l) Superfamily.

Peptides have been isolated from several species of sea anemones and shown to block currents through various potassium ion channels, particularly in excitable cells. The toxins can be grouped into four structural classes: type 1 with 35-37 amino acid residues and three disulphide bridges; type 2 with 58-59 residues and three disulphide bridges; type 3 with 41-42 residues and three disulphide bridges; and type 4 with 28 residues and two disulphide bridges (Castañeda & Harvey, 2009). Examples from the first class are BgK from Bunodosoma granulifera, ShK from Stichodactyla helianthus and AsKS (or kaliseptine) from Anemonia sulcata (now A. viridis). These interfere with binding of radiolabelled dendrotoxin to synaptosomal membranes and block currents through channels with various Kv1 subunits and also intermediate conductance K(Ca) channels. Toxins in the second class are homologous to Kunitz-type inhibitors of serine proteases; these toxins include kalicludines (AsKC 1-3) from A. sulcata and SHTXIII from S. haddoni; they block Kv1.2 channels. The third structural group (8.B.11) includes proteins from A. sulcata and Anthropleura elegantissima. Their pharmacological specificities differs: BDS-I and -II toxins block currents involving Kv3 subunits while APETx1 blocks ERG channels. The fourth group comprises the SHTX I and II toxins from S. haddoni. Their channel blocking specificity is not yet known, but they displace dendrotoxin binding from synaptosomal membranes (Castañeda & Harvey, 2009). These small toxins (e.g., 8.B.13.1.1) are homologous throughout their lengths to a central part of amyloid-β protein precursors such as the one under TC# 1.C.50.1.2. The integral membrane, Kunitz-type serine protease inhibitors HAI-1 and HAI-2, can suppress the proteolytic activities of the type 2 transmembrane serine protease, matriptase (TC# 8.A,131,1,4), with high specificity and potency (Chiu et al. 2022). High levels of extracellular matriptase proteolytic activity have been observed in some neoplastic B-cells with high levels of endogenous HAI-2, indicating that HAI-2 may be an ineffective matriptase inhibitor at the cellular level. Upon inducing matriptase zymogen activation in the HAI Teton Daudi Burkitt lymphoma cells, which naturally express matriptase with very low levels of HAI-2 and no HAI-1, nascent active matriptase was rapidly inhibited or shed as an enzymatically active enzyme. With increasing HAI-1 expression, cellular matriptase-HAI-1 complex increased, and extracellular active matriptase decreased proportionally. Increasing HAI-2 expression resulted in cellular matriptase-HAI-2 complex levels reaching a plateau, while extracellular active matriptase remained high. In contrast to this differential effect, both HAI-1 and HAI-2, even at very low levels, were shown to promote the expression and cell-surface translocation of endogenous matriptase. The difference in the suppression of extracellular active matriptase by the two closely related serine protease inhibitors could result from the primarily cell surface expression of HAI-1 compared to the mainly intracellular localization of HAI-2. The HAIs, therefore, resemble one another with respect to promoting matriptase expression and surface translocation but differ in their effectiveness in the control of extracellular matriptase enzymatic activity (Chiu et al. 2022).